# mmu-miR-455-3p

Organism: Mus musculus
Source: miRTarBase
Content: experimentally tested microRNA to target interactions; genes are those of the organism named

Repressed targets with strong evidence (2):
- Runx2 (runt related transcription factor 2): Luciferase reporter assay, qRT-PCR, Western blot (site aauuccgaggaaagggacug, aauuccgaggaaagcctgacg); PMID 26474644
- Smad2 (SMAD family member 2): Luciferase reporter assay, Western blotting, qRT-PCR, Immunohistochemistry (IHC), In situ hybridization, RNA pull down assay (site UGUAUGAUCCCGUGGACUGU); PMID 38849933

Weak evidence from HITS-CLIP, PMID 21258322 (7):
Eif2ak2, Egr2, Gprc5b, Tmem132b, Kcnk6, St6galnac6, Rnf139

Weak evidence from HITS-CLIP, PMID 23142080 (1):
Zfp354a

Weak evidence from HITS-CLIP, PMID 25083871 (2):
Chchd2, Isx
